Pathway figure: Pharmacological Tuning of Adenosine Signal Nuances Underlying Heart Failure With Preserved Ejection Fraction
Paper: Pharmacological Tuning of Adenosine Signal Nuances Underlying Heart Failure With Preserved Ejection Fraction. Alexandrina Campos-Martins, et al. Front Pharmacol. 2021;12:724320. PMC8417789, F1

Caption: Schematic representation of adenosine biosynthesis and complex signalling pathways induced by adenosine receptors activation. Adenosine is a purine nucleoside continuously generated from the catabolism of adenine nucleotides via a cascade of nucleotidases. Regarding the fate of intracellular adenosine, it may (preferentially) re-enter the purines savage pathway by intracellular phosphorylation via adenosine kinase (ADK) or it is inactivated to inosine by adenosine deaminase (ADA). The main source of adenosine results from the hydrolysis of S-adenosylhomocysteine (SAH) by SAH hydrolase. Under low oxygen availability and/or during high energy working loads, recruitment from ATP hydrolysis increases favouring intracellular adenosine accumulation, which promotes its diffusion to the extracellular medium via equilibrative nucleoside transporters (ENTs). Extracellular adenosine may also result from the extracellular breakdown of released adenine nucleotides, namely adenosine 5′-triphosphate (ATP), ADP (adenosine 5′-diphosphate), and AMP (adenosine 5′-monophosphate), by a cascade of ecto-nucleotidases bound to the plasma membrane. CD39 dephosphorylates ATP directly into AMP; the rate limiting enzyme of the ecto-nucleotidase cascade is ecto-5′-nucleotidase/CD73, which dephosphorylates AMP to adenosine and inorganic phosphate. Extracellular adenosine levels are tightly regulated by cellular uptake via ENTs and/or by deamination into inosine by ADA. Adenosine activates 4 G protein-coupled receptor (GPCRs) known as P1 receptors (adenosine receptors (ARs): A1AR, A2AAR, A2BAR, A3AR). In brief, A1AR and A3AR are negatively coupled to adenylate cyclase (AC) through binding to Gi and Go proteins, resulting in decreased intracellular cyclic AMP (cAMP) levels. Both A2AAR and A2BAR are coupled to Gs proteins and stimulate AC leading to increases in cAMP accumulation. Despite the canonical positive and negative coupling to the AC/cAMP system, A1AR, A2BAR, and A3AR are also entitled to activate phospholipase C-beta (PLC- β) isoform, resulting in increased inositol 1,4,5-trisphosphate (IP3) and intracellular Ca2+ mobilization; intracellular Ca2+ and diacylglycerol (DAG) production contribute to stimulate Ca2+-dependent protein kinase C (PKC) and/or downstream Ca2+-dependent pathways. Adapted from (Borea et al., 2018). Green arrows and red bars indicate the effects induced or blocked by adenosine receptor activation, respectively. Illustration used elements from Servier Medical Art (http://smart.servier.com). AC, Adenosine cyclase; ADA, Adenosine deaminase; ADP, 5′adenosine diphosphate; ADK, Adenosine kinase; AMP, 5′-adenosine monophosphate; AR, Adenosine receptor; ATP, 5′-adenosine triphosphate; cAMP, cyclic AMP; CNT, Concentrative nucleoside transporter; DAG, diacylglycerol; ENT, Equilibrative nucleoside transporter; GCPR, G protein-coupled receptor; IP3, inositol 1,4,5-trisphosphate; PKA, protein kinase A; PKC, protein kinase C; PLC- ß, Phospholipase C- beta; SAH, S-adenosylhomocysteine.
